Pathway: D-glucarate degradation
Organism: Bradyrhizobium diazoefficiens (strain JCM 10833 / BCRC 13528 / IAM 13628 / NBRC 14792 / USDA 110)

Class: Carbohydrate acid metabolism

Sub-pathway: 2,5-dioxopentanoate from D-glucarate
Step 2 of 2: Probable 5-dehydro-4-deoxyglucarate dehydratase, gene blr5871, UniProt Q89HW8, EC 4.2.1.41
  5-dehydro-4-deoxy-D-glucarate + H(+) = 2,5-dioxopentanoate + CO2 + H2O [RHEA:24608]
  Evidence for the pathway: by sequence model
